# TIGIT
Class: protein
Family: Immunoglobulin like domain containing proteins; Other immune checkpoint proteins
Genes: human TIGIT; mouse Tigit; rat Tigit

Ligands:
domvanalimab (antibody, binding; human)
etigilimab (antibody, binding; human; PMID 36933320)